iSFxv_1172: Nucleotide Salvage Pathway
Organism: Shigella flexneri 2002017
136 reactions and 72 genes.

- 2',3'-Cyclic UMP + H2O => 3 UMP + H+ in the periplasm. 2',3'-cyclic-nucleotide phosphodiesterase (UMP) (periplasm) (EC 3.1.4.16), encoded by cpdB.
- 3 UMP + H2O => Phosphate + Uridine in the periplasm. 3'-nucleotidase (UMP) (periplasm) (EC 3.1.3.6), encoded by cpdB.
- 2',3'-Cyclic CMP + H2O => 3 CMP + H+ in the periplasm. 2',3'-cyclic-nucleotide phosphodiesterase (CMP) (periplasm) (EC 3.1.4.16), encoded by cpdB.
- 3 CMP + H2O => Cytidine + Phosphate in the periplasm. 3'-nucleotidase (CMP) (periplasm) (EC 3.1.3.6), encoded by cpdB.
- 2',3'-Cyclic AMP + H2O => 3 AMP + H+ in the periplasm. 2',3'-cyclic-nucleotide phosphodiesterase (AMP) (periplasm) (EC 3.1.4.16), encoded by cpdB.
- 3 AMP + H2O => Adenosine + Phosphate in the periplasm. 3'-nucleotidase (AMP) (periplasm) (EC 3.1.3.6), encoded by cpdB.
- 2',3'-Cyclic GMP + H2O => Guanosine 3 phosphate + H+ in the periplasm. 2',3'-cyclic-nucleotide phosphodiesterase (GMP) (periplasm) (EC 3.1.4.16), encoded by cpdB.
- Guanosine 3 phosphate + H2O => Guanosine + Phosphate in the periplasm. 3'-nucleotidase (GMP) (periplasm) (EC 3.1.3.6), encoded by cpdB.
- ATP => CAMP + Diphosphate in the cytosol. Adenylate cyclase (EC 4.6.1.1), encoded by cyaA.
- CAMP + H2O => AMP + H+ in the cytosol. 3',5'-cyclic-nucleotide phosphodiesterase (EC 3.1.4.53, 3.1.4.17), encoded by SFxv_1946.
- ADPribose + H2O => AMP + 2 H+ + Alpha-D-Ribose 5-phosphate in the cytosol. ADPribose diphosphatase (EC 3.6.1.13), encoded by nudE or nudF.
- AMP + ATP <=> 2 ADP in the cytosol. Adenylate kinase (EC 2.7.4.3), encoded by adk.
- AMP + GTP <=> ADP + GDP in the cytosol. Adentylate kinase (GTP) (EC 2.7.4.10, 2.7.4.4), encoded by adk.
- ATP + H2O + H+ => ITP + Ammonium in the cytosol. ATP amine hydrolysis (spontaneous) (EC 3.5.4.17, 3.5.4.18), spontaneous (no gene).
- AMP + ITP <=> ADP + IDP in the cytosol. Adentylate kinase (ITP), encoded by adk.
- H2O + ITP => H+ + IMP + Diphosphate in the cytosol. Nucleoside triphosphate pyrophosphorylase (itp) (EC 3.6.1.8, 3.6.1.-, 3.6.1.9), encoded by rdgB.
- H2O + IMP => Inosine + Phosphate in the cytosol. 5'-nucleotidase (IMP) (EC 3.1.3.5, 3.1.3.99), encoded by surE.
- H2O + Inosine => Hypoxanthine + D-Ribose in the cytosol. Inosine hydrolase (EC 3.2.2.8, 3.2.2.2, 3.2.2.1), encoded by rihC.
- Hypoxanthine + 5-Phospho-alpha-D-ribose 1-diphosphate => IMP + Diphosphate in the cytosol. Hypoxanthine phosphoribosyltransferase (Hypoxanthine) (EC 2.4.2.8), encoded by gpt or hpt.
- Inosine + Phosphate <=> Hypoxanthine + Alpha-D-Ribose 1-phosphate in the cytosol. Purine-nucleoside phosphorylase (Inosine) (EC 2.4.2.15, 2.4.2.1), encoded by deoD.
- Deoxyinosine + Phosphate <=> 2-Deoxy-D-ribose 1-phosphate + Hypoxanthine in the cytosol. Purine-nucleoside phosphorylase (Deoxyinosine) (EC 2.4.2.1, 2.4.2.4), encoded by deoD.
- Deoxyuridine + Phosphate <=> 2-Deoxy-D-ribose 1-phosphate + Uracil in the cytosol. Deoxyuridine phosphorylase (EC 2.4.2.3, 2.4.2.1, 2.4.2.4, 2.4.2.2), encoded by deoA or deoD.
- Deoxyadenosine + Phosphate <=> 2-Deoxy-D-ribose 1-phosphate + Adenine in the cytosol. Purine-nucleoside phosphorylase (Deoxyadenosine) (EC 2.4.2.1), encoded by deoD.
- Deoxyguanosine + Phosphate <=> 2-Deoxy-D-ribose 1-phosphate + Guanine in the cytosol. Purine-nucleoside phosphorylase (Deoxyguanosine) (EC 2.4.2.1, 2.4.2.4), encoded by deoD.
- Phosphate + Thymidine <=> 2-Deoxy-D-ribose 1-phosphate + Thymine in the cytosol. Thymidine phosphorylase (EC 2.4.2.4, 2.4.2.2), encoded by deoA.
- Guanine + 5-Phospho-alpha-D-ribose 1-diphosphate => GMP + Diphosphate in the cytosol. Guanine phosphoribosyltransferase (EC 2.4.2.8, 2.4.2.7, 2.4.2.22), encoded by gpt or hpt.
- ATP + GMP <=> ADP + GDP in the cytosol. Guanylate kinase (GMP:ATP) (EC 2.7.4.8), encoded by gmk.
- GMP + H2O => Guanosine + Phosphate in the cytosol. 5'-nucleotidase (GMP) (EC 3.1.3.5), encoded by surE.
- ATP + Guanosine => ADP + GMP + H+ in the cytosol. Guanosine kinase (EC 2.7.1.73), encoded by gsk.
- Guanosine + Phosphate <=> Guanine + Alpha-D-Ribose 1-phosphate in the cytosol. Purine-nucleoside phosphorylase (Guanosine) (EC 2.4.2.15, 2.4.2.1), encoded by deoD.
- Adenosine + Phosphate <=> Adenine + Alpha-D-Ribose 1-phosphate in the cytosol. Purine-nucleoside phosphorylase (Adenosine) (EC 2.4.2.1), encoded by deoD.
- Adenine + 5-Phospho-alpha-D-ribose 1-diphosphate => AMP + Diphosphate in the cytosol. Adenine phosphoribosyltransferase (EC 2.4.2.8, 2.4.2.7), encoded by apt.
- Adenine + H2O + H+ => Hypoxanthine + Ammonium in the cytosol. Adenine deaminase (EC 3.5.4.2), encoded by ade.
- Phosphate + Uridine <=> Alpha-D-Ribose 1-phosphate + Uracil in the cytosol. Pyrimidine-nucleoside phosphorylase (uracil) (EC 2.4.2.3, 2.4.2.2), encoded by udp.
- Phosphate + Xanthosine <=> Alpha-D-Ribose 1-phosphate + Xanthine in the cytosol. Purine-nucleoside phosphorylase (Xanthosine) (EC 2.4.2.1, 2.4.2.-), encoded by xapA.
- 5-Phospho-alpha-D-ribose 1-diphosphate + Xanthine => Diphosphate + Xanthosine 5'-phosphate in the cytosol. Xanthine phosphoribosyltransferase (EC 2.4.2.8, 2.4.2.22), encoded by gpt.
- H2O + Xanthosine 5'-phosphate => Phosphate + Xanthosine in the cytosol. 5'-nucleotidase (XMP) (EC 3.1.3.5), encoded by surE.
- H2O + Xanthosine => D-Ribose + Xanthine in the cytosol. Xanthosine hydrolase (EC 3.2.2.1), encoded by rihC.
- 5,6-dihydrouracil + NAD+ <=> H+ + NADH + Uracil in the cytosol. Dihydrouracil dehydrogenase (NAD) (EC 1.3.1.1), encoded by preA and yeiT.
- H+ + NADH + O2 + Uracil => NAD+ + Ureidoacrylate peracid in the cytosol. Pyrimidine oxygenase, encoded by rutA and rutF.
- H2O + Ureidoacrylate peracid => Carbamate + H+ + Peroxyaminoacrylate in the cytosol. Peroxyureidoacrylate hydrolase (EC 3.5.1.110), encoded by rutB.
- Carbamate + 2 H+ => CO2 + Ammonium in the cytosol. Carbamate deaminase (EC 4.2.1.104, 3.5.1.110), spontaneous (no gene).
- NADH + Peroxyaminoacrylate => 3-Aminoacrylate + H2O + NAD+ in the cytosol. Peroxyaminoacrylate reductase, encoded by rutC.
- 3-Aminoacrylate + H2O + H+ => Malonate semialdehyde + Ammonium in the cytosol. 3-aminoacrylate hydrolase (EC 3.5.1.-), encoded by rutD.
- H+ + Malonate semialdehyde + NADPH => 3-Hydroxypropanoate + NADP+ in the cytosol. Malonic semialdehyde reductase (EC 1.1.1.298, 1.1.1.-), encoded by rutE or ydfG.
- 5-Phospho-alpha-D-ribose 1-diphosphate + Uracil => Diphosphate + UMP in the cytosol. Uracil phosphoribosyltransferase (EC 2.4.2.9), encoded by upp.
- H2O + UMP => Phosphate + Uridine in the cytosol. 5'-nucleotidase (UMP) (EC 3.1.3.5), encoded by surE or yjjG.
- GTP + Uridine => GDP + H+ + UMP in the cytosol. Uridine kinase (GTP:Uridine) (EC 2.7.1.48), encoded by udk.
- ATP + UMP <=> ADP + UDP in the cytosol. UMP kinase (EC 2.7.4.4, 2.7.4.22, 2.7.4.14), encoded by cmk or pyrH.
- ATP + Inosine => ADP + H+ + IMP in the cytosol. Insosine kinase (EC 2.7.1.73), encoded by gsk.
- H2O + ITP => H+ + IDP + Phosphate in the cytosol. Nucleoside-triphosphatase (ITP) (EC 3.6.1.5), encoded by rsgA or yjjX.
- CMP + H2O => Cytosine + Alpha-D-Ribose 5-phosphate in the cytosol. CMP nucleosidase (EC 3.2.2.10), no gene assigned.
- ATP + CMP <=> ADP + CDP in the cytosol. Cytidylate kinase (CMP) (EC 2.7.4.25, 2.7.4.14), encoded by cmk.
- ATP + CDP <=> ADP + CTP in the cytosol. Nucleoside-diphosphate kinase (ATP:CDP) (EC 2.7.4.6), encoded by ndk or adk.
- CTP + H2O => CMP + H+ + Diphosphate in the cytosol. Nucleoside triphosphate pyrophosphorylase (ctp) (EC 3.6.1.8, 3.6.1.9, 3.6.1.65), encoded by nudG or mazG.
- CTP + H2O => CDP + H+ + Phosphate in the cytosol. Nucleoside-triphosphatase (CTP) (EC 3.6.1.5, 3.6.1.15), encoded by rsgA.
- CDP + Reduced thioredoxin => DCDP + H2O + Oxidized thioredoxin in the cytosol. Ribonucleoside-diphosphate reductase (CDP) (EC 1.17.4.1), encoded by ((nrdA and nrdB) and trxA) or ((nrdA and nrdB) and trxC).
- ATP + DCMP <=> ADP + DCDP in the cytosol. Cytidylate kinase (dCMP) (EC 2.7.4.13, 2.7.4.14, 2.7.4.25), encoded by cmk.
- ATP + DCDP <=> ADP + DCTP in the cytosol. Nucleoside-diphosphate kinase (ATP:dCDP) (EC 2.7.4.6), encoded by adk or ndk.
- DCTP + H2O + H+ => DUTP + Ammonium in the cytosol. DCTP deaminase (EC 3.5.4.13), encoded by dcd.
- DUTP + H2O => DUMP + H+ + Diphosphate in the cytosol. DUTP diphosphatase (EC 3.6.1.-, 3.6.1.23, 3.6.1.9), encoded by dut or nudI.
- DUMP + H2O => Deoxyuridine + Phosphate in the cytosol. 5'-nucleotidase (dUMP) (EC 3.1.3.5, 3.1.3.89), encoded by yfbR or surE or yjjG.
- ATP + Deoxyuridine => ADP + DUMP + H+ in the cytosol. Deoxyuridine kinase (ATP:Deoxyuridine) (EC 2.7.1.145, 2.7.1.21), encoded by tdk.
- DUMP + 5,10-Methylenetetrahydrofolate => 7,8-Dihydrofolate + DTMP in the cytosol. Thymidylate synthase (EC 2.1.1.45), encoded by thyA.
- ATP + DTMP <=> ADP + DTDP in the cytosol. DTMP kinase (EC 2.7.4.13, 2.7.4.12, 2.7.4.9), encoded by tmk.
- ATP + DTDP <=> ADP + DTTP in the cytosol. Nucleoside-diphosphate kinase (ATP:dTDP) (EC 2.7.4.6), encoded by adk or ndk.
- DTTP + H2O => DTMP + H+ + Diphosphate in the cytosol. Nucleoside triphosphate pyrophosphorylase (dttp) (EC 3.6.1.19, 3.6.1.9), encoded by mazG or nudI.
- DTMP + H2O => Phosphate + Thymidine in the cytosol. 5'-nucleotidase (dTMP) (EC 3.1.3.35, 3.1.3.89, 3.1.3.5), encoded by yfbR or surE or yjjG.
- ATP + Thymidine => ADP + DTMP + H+ in the cytosol. Thymidine kinase (ATP:thymidine) (EC 2.7.1.145, 2.7.1.21), encoded by tdk.
- ATP + DUMP <=> ADP + DUDP in the cytosol. Uridylate kinase (dUMP) (EC 2.7.4.13, 2.7.4.4, 2.7.4.9), encoded by pyrH.
- ATP + DUDP <=> ADP + DUTP in the cytosol. Nucleoside-diphosphate kinase (ATP:dUDP) (EC 2.7.4.6), encoded by ndk or adk.
- DCTP + H2O => DCMP + H+ + Diphosphate in the cytosol. Nucleoside triphosphate pyrophosphorylase (dctp) (EC 3.6.1.9, 3.6.1.12, 3.6.1.65), encoded by mazG or nudI or nudG.
- DCMP + H2O => Deoxycytidine + Phosphate in the cytosol. 5'-nucleotidase (dCMP) (EC 3.1.3.5, 3.1.3.89), encoded by surE or yfbR.
- Deoxycytidine + H2O + H+ => Deoxyuridine + Ammonium in the cytosol. Deoxycytidine deaminase (EC 3.5.4.5), encoded by cdd.
- CDP + Glutaredoxin (reduced) => DCDP + Glutaredoxin (oxidized) + H2O in the cytosol. Ribonucleoside-diphosphate reductase (CDP) (glutaredoxin), encoded by (grxA and (nrdE and nrdF)) or (grxC and (nrdE and nrdF)) or (grxD and (nrdE and nrdF)) or (grxB and (nrdE and nrdF)).
- CTP + 2 Flavodoxin reduced + 2 H+ => DCTP + 2 Flavodoxin semi oxidized + H2O in the cytosol. Ribonucleoside-triphosphate reductase (CTP) (flavodoxin), encoded by (fldA and fpr and nrdD and nrdG) or (fldB and fpr and nrdD and nrdG) or (fldA and nrdD) or (fldB and nrdD).
- AMP + H2O => Adenine + Alpha-D-Ribose 5-phosphate in the cytosol. AMP nucleosidase (EC 3.2.2.4), encoded by amn.
- 2 ATP + H+ => P1,P4-Bis(5'-adenosyl) tetraphosphate + Diphosphate in the cytosol. Ap4A synthetase (EC 2.7.7), encoded by lysS.
- P1,P4-Bis(5'-adenosyl) tetraphosphate + H2O => 2 ADP + 2 H+ in the cytosol. Ap4A hydrolase (EC 3.6.1.41), encoded by apaH.
- P1,P5-Bis(5'-adenosyl) pentaphosphate + H2O => ADP + ATP + 2 H+ in the cytosol. Ap5A hydrolase (EC 3.6.1.61), encoded by apaH.
- P1,P4-Bis(5'-guanosyl) tetraphosphate + H2O => 2 GDP + 2 H+ in the cytosol. Gp4G hydrolase, encoded by apaH.
- GTP + H2O + H+ => Ammonium + XTP in the cytosol. GTP amine hydrolysis (spontaneous), spontaneous (no gene).
- H2O + XTP => H+ + Phosphate + XDP in the cytosol. Nucleoside-triphosphatase (XTP) (EC 3.6.1), encoded by yjjX.
- H2O + XTP => H+ + Diphosphate + Xanthosine 5'-phosphate in the cytosol. Nucleoside triphosphate pyrophosphorylase (xtp) (EC 3.6.1.66, 3.6.1.-), encoded by rdgB.
- GTP => 3',5'-Cyclic GMP + Diphosphate in the cytosol. Guanylate cyclase (EC 4.6.1.2, 4.6.1.1), no gene assigned.
- 3',5'-Cyclic GMP + H2O => GMP + H+ in the cytosol. 3',5'-cyclic-nucleotide phosphodiesterase (EC 3.1.4.35, 3.1.4.17), encoded by SFxv_1946.
- ATP + H+ + Nicotinate D-ribonucleotide <=> Deamino-NAD+ + Diphosphate in the cytosol. Nicotinate-nucleotide adenylyltransferase (EC 2.7.7.18, 2.7.7.1), encoded by nadD.
- ATP + GDP <=> ADP + GTP in the cytosol. Nucleoside-diphosphate kinase (ATP:GDP) (EC 2.7.4.6), encoded by adk or ndk.
- ATP + UDP <=> ADP + UTP in the cytosol. Nucleoside-diphosphate kinase (ATP:UDP) (EC 2.7.4.6), encoded by adk or ndk.
- H2O + UTP => H+ + Diphosphate + UMP in the cytosol. Nucleoside triphosphate pyrophosphorylase (utp) (EC 3.6.1.8, 3.6.1.9), encoded by mazG.
- 2 Flavodoxin reduced + 2 H+ + UTP => DUTP + 2 Flavodoxin semi oxidized + H2O in the cytosol. Ribonucleoside-triphosphate reductase (UTP) (flavodoxin), encoded by (fldA and fpr and nrdD and nrdG) or (fldB and fpr and nrdD and nrdG) or (fldA and nrdD) or (fldB and nrdD).
- H2O + Xanthosine 5'-phosphate => Phosphate + Xanthosine in the periplasm. 5'-nucleotidase (XMP) (EC 3.1.3.5), encoded by ushA or aphA.
- H2O + IMP => Inosine + Phosphate in the periplasm. 5'-nucleotidase (IMP) (EC 3.1.3.5, 3.1.3.99), encoded by ushA or aphA.
- DIMP C10H12N4O7P + H2O => Deoxyinosine + Phosphate in the periplasm. 5'-nucleotidase (dIMP) (periplasm), encoded by ushA or aphA.
- DUMP + H2O => Deoxyuridine + Phosphate in the periplasm. 5'-nucleotidase (dUMP) (EC 3.1.3.5, 3.1.3.89), encoded by ushA or aphA.
- ATP + H2O => AMP + H+ + Diphosphate in the cytosol. Nucleoside triphosphate pyrophosphorylase (atp) (EC 3.6.1.8, 3.6.1.9), encoded by mazG.
- H2O + UMP => Phosphate + Uridine in the periplasm. 5'-nucleotidase (UMP) (EC 3.1.3.5), encoded by ushA or aphA.
- DCMP + H2O => Deoxycytidine + Phosphate in the periplasm. 5'-nucleotidase (dCMP) (EC 3.1.3.5, 3.1.3.89), encoded by ushA or aphA.
- CMP + H2O => Cytidine + Phosphate in the cytosol. 5'-nucleotidase (CMP) (EC 3.1.3.5, 3.1.3.91), encoded by surE.
- Cytidine + H2O + H+ => Ammonium + Uridine in the cytosol. Cytidine deaminase (EC 3.5.4.5), encoded by cdd.
- Cytidine + GTP => CMP + GDP + H+ in the cytosol. Cytidine kinase (GTP) (EC 2.7.1.48, 2.7.1.213), encoded by udk.
- CMP + H2O => Cytidine + Phosphate in the periplasm. 5'-nucleotidase (CMP) (EC 3.1.3.5, 3.1.3.91), encoded by ushA or aphA.
- GTP + H2O => Guanosine + Inorganic triphosphate in the cytosol. Nucleoside triphosphate tripolyhydrolase, encoded by dgt.
- DTMP + H2O => Phosphate + Thymidine in the periplasm. 5'-nucleotidase (dTMP) (EC 3.1.3.35, 3.1.3.89, 3.1.3.5), encoded by ushA or aphA.
- DAMP + H2O => Deoxyadenosine + Phosphate in the periplasm. 5'-nucleotidase (dAMP) (EC 3.1.3.5, 3.1.3.89), encoded by ushA or aphA.
- AMP + H2O => Adenosine + Phosphate in the cytosol. 5'-nucleotidase (AMP) (EC 3.1.3.5), encoded by surE.
- Adenosine + ATP => ADP + AMP + H+ in the cytosol. Adenosine kinase (EC 2.7.1.74, 2.7.1.20), encoded by adk.
- Adenosine + H2O + H+ => Inosine + Ammonium in the cytosol. Adenosine deaminase (EC 3.5.4.4), encoded by add.
- AMP + H2O => Adenosine + Phosphate in the periplasm. 5'-nucleotidase (AMP) (EC 3.1.3.5), encoded by ushA or aphA.
- DGMP + H2O => Deoxyguanosine + Phosphate in the periplasm. 5'-nucleotidase (dGMP) (EC 3.1.3.5, 3.1.3.89), encoded by ushA or aphA.
- GMP + H2O => Guanosine + Phosphate in the periplasm. 5'-nucleotidase (GMP) (EC 3.1.3.5), encoded by ushA or aphA.
- GTP + H2O => GDP + H+ + Phosphate in the cytosol. Nucleoside-triphosphatase (GTP) (EC 3.6.1.5, 3.6.5.5, 3.6.1.15, 3.6.5.3, 3.6.5.1, 3.6.5.2, 3.6.5.6, 3.6.5.4), encoded by rsgA.
- GTP + H2O => GDP + H+ + Phosphate in the periplasm. Nucleoside-triphosphatase (GTP) (periplasm) (EC 3.6.1.5, 3.6.5.5, 3.6.1.15, 3.6.5.3, 3.6.5.1, 3.6.5.2, 3.6.5.6, 3.6.5.4), encoded by appA.
- GTP + H2O => GMP + H+ + Diphosphate in the cytosol. Nucleoside triphosphate pyrophosphorylase (gtp) (EC 3.6.1.8, 3.6.1.-, 3.6.1.9), encoded by mutT or mazG.
- ADP + Reduced thioredoxin => DADP + H2O + Oxidized thioredoxin in the cytosol. Ribonucleoside-diphosphate reductase (ADP) (EC 1.17.4.1), encoded by ((nrdA and nrdB) and trxC) or ((nrdA and nrdB) and trxA).
- ATP + DAMP <=> ADP + DADP in the cytosol. Deoxyadenylate kinase (EC 2.7.4.11, 2.7.4.13, 2.7.4.3), encoded by adk.
- ATP + DADP <=> ADP + DATP in the cytosol. Nucleoside-diphosphate kinase (ATP:dADP) (EC 2.7.4.6), encoded by adk or ndk.
- DATP + H2O + H+ => DITP(4-) + Ammonium in the cytosol. DATP amine hydrolysis (spontaneous), spontaneous (no gene).
- DITP(4-) + H2O => DIDP; 2'-deoxyinosine-5'-diphosphate(3-) + H+ + Phosphate in the cytosol. Nucleoside-triphosphatase (dITP), encoded by yjjX.
- DITP(4-) + H2O => DIMP C10H12N4O7P + H+ + Diphosphate in the cytosol. Nucleoside triphosphate pyrophosphorylase (ditp) (EC 3.6.1.66, 3.6.1.-), encoded by rdgB.
- DIMP C10H12N4O7P + H2O => Deoxyinosine + Phosphate in the cytosol. 5'-nucleotidase (dIMP), encoded by yfbR or surE.
- DATP + H2O => DAMP + H+ + Diphosphate in the cytosol. Nucleoside triphosphate pyrophosphorylase (datp) (EC 3.6.1.19, 3.6.1.9), encoded by mazG or nudB.
- DAMP + H2O => Deoxyadenosine + Phosphate in the cytosol. 5'-nucleotidase (dAMP) (EC 3.1.3.5, 3.1.3.89), encoded by yfbR or surE.
- Deoxyadenosine + H2O + H+ => Deoxyinosine + Ammonium in the cytosol. Deoxyadenosine deaminase (EC 3.5.4.4), encoded by add.
- ADP + Glutaredoxin (reduced) => DADP + Glutaredoxin (oxidized) + H2O in the cytosol. Ribonucleoside-diphosphate reductase (ADP) (glutaredoxin), encoded by (grxB and (nrdE and nrdF)) or (grxC and (nrdE and nrdF)) or (grxD and (nrdE and nrdF)) or (grxA and (nrdE and nrdF)).
- GDP + Reduced thioredoxin => DGDP + H2O + Oxidized thioredoxin in the cytosol. Ribonucleoside-diphosphate reductase (GDP) (EC 1.17.4.1), encoded by ((nrdA and nrdB) and trxA) or ((nrdA and nrdB) and trxC).
- ATP + DGMP <=> ADP + DGDP in the cytosol. Deoxyguanylate kinase (dGMP:ATP) (EC 2.7.4.13, 2.7.4.12, 2.7.4.8), encoded by gmk.
- ATP + DGDP <=> ADP + DGTP in the cytosol. Nucleoside-diphosphate kinase (ATP:dGDP) (EC 2.7.4.6), encoded by adk or ndk.
- DGTP + H2O => Deoxyguanosine + Inorganic triphosphate in the cytosol. Nucleoside triphosphate tripolyhydrolase (EC 3.1.5.1), encoded by dgt.
- DGTP + H2O => DGMP + H+ + Diphosphate in the cytosol. Nucleoside triphosphate pyrophosphorylase (dgtp) (EC 3.6.1.-, 3.6.1.19, 3.6.1.9), encoded by mutT or mazG.
- DGMP + H2O => Deoxyguanosine + Phosphate in the cytosol. 5'-nucleotidase (dGMP) (EC 3.1.3.5, 3.1.3.89), encoded by yfbR or surE.
- GDP + Glutaredoxin (reduced) => DGDP + Glutaredoxin (oxidized) + H2O in the cytosol. Ribonucleoside-diphosphate reductase (GDP) (glutaredoxin), encoded by (grxA and (nrdE and nrdF)) or (grxC and (nrdE and nrdF)) or (grxB and (nrdE and nrdF)) or (grxD and (nrdE and nrdF)).
- Reduced thioredoxin + UDP => DUDP + H2O + Oxidized thioredoxin in the cytosol. Ribonucleoside-diphosphate reductase (UDP) (EC 1.17.4.1), encoded by ((nrdA and nrdB) and trxA) or ((nrdA and nrdB) and trxC).
- Glutaredoxin (reduced) + UDP => DUDP + Glutaredoxin (oxidized) + H2O in the cytosol. Ribonucleoside-diphosphate reductase (UDP) (glutaredoxin), encoded by (grxA and (nrdE and nrdF)) or (grxB and (nrdE and nrdF)) or (grxC and (nrdE and nrdF)) or (grxD and (nrdE and nrdF)).
- ATP + 2 Flavodoxin reduced + 2 H+ => DATP + 2 Flavodoxin semi oxidized + H2O in the cytosol. Ribonucleoside-triphosphate reductase (ATP) (flavodoxin), encoded by (fldA and fpr and nrdD and nrdG) or (fldB and fpr and nrdD and nrdG) or (fldA and nrdD) or (fldB and nrdD).
- 2 Flavodoxin reduced + GTP + 2 H+ => DGTP + 2 Flavodoxin semi oxidized + H2O in the cytosol. Ribonucleoside-triphosphate reductase (GTP) (flavodoxin), encoded by (fldA and fpr and nrdD and nrdG) or (fldB and fpr and nrdD and nrdG) or (fldA and nrdD) or (fldB and nrdD).